Reaction: L-lysine (MNXM1364268) + L-arginine (MNXM739527) = L-homoarginine (MNXM56604) + L-ornithine (MNXM741175)
Mass and charge balanced.
Compounds:
- L-lysine (MNXM1364268; chebi:32551), C6H15N2O2, charge 1, SMILES [NH3+]CCCC[C@H]([NH3+])C(=O)[O-]
- L-arginine (MNXM739527; chebi:32682), C6H15N4O2, charge 1, SMILES NC(=[NH2+])NCCC[C@H]([NH3+])C(=O)[O-]
- L-homoarginine (MNXM56604; chebi:143006), C7H17N4O2, charge 1, SMILES NC(=[NH2+])NCCCC[C@H]([NH3+])C(=O)[O-]
- L-ornithine (MNXM741175; chebi:46911), C5H13N2O2, charge 1, SMILES [NH3+]CCC[C@H]([NH3+])C(=O)[O-]

The same reaction in each source database:
- KEGG: L-Arginine + L-Lysine <=> L-Ornithine + Homoarginine
- MetaCyc: L-arginine + L-lysine => L-ornithine + L-homoarginine
- Rhea: L-lysine + L-arginine = L-homoarginine + L-ornithine
- ModelSEED: L-Lysine + L-Arginine = Ornithine + Homoarginine

Names: L-arginine:L-lysine amidinotransferase; RXN-13073.c
EC numbers: 2.1.4.3 (L-arginine:L-lysine amidinotransferase)
Source identifiers: KEGG R12506, MetaCyc RXN-13073, Rhea 59240, ModelSEED rxn23362
MetaNetX MNXR117893
